Pathway figure: Dual role of cathelicidin (LL‐37/CRAMP) in neuroinflammation and resolution within the gut–brain axis
Paper: Immunomodulatory effects of cathelicidin in the gut–brain axis: A novel link between mucosal immunity and neuroinflammation. Mehrdad Nourizadeh, et al. Exp Physiol. 2026 Apr;111(4). PMC13140344, F2
Text mining of the figure suggests these Homo sapiens genes: CGAS, FFAR3, FFAR2, FPR2

Caption: Schematic representation of the dual role of cathelicidin (LL‐37/CRAMP) in neuroinflammation and resolution within the gut–brain axis. In the intestinal compartment, microbial metabolites, such as butyrate, enhance CRAMP expression through FFAR2/3 signalling, contributing to protection of the epithelial barrier and immune homeostasis. Neutrophil‐derived CRAMP activates dendritic cells via the cGAS–STING pathway, promoting Th17 responses and secretion of inflammatory cytokines that drive demyelination and neuronal injury. Conversely, CRAMP binding to FPR2 on astrocytes and microglia supports anti‐inflammatory signalling and resolution of neuroinflammation. Together, these pathways highlight the bidirectional influence of microbial metabolism and cathelicidin activity in regulating gut–brain immune communication. Abbreviations: cGAS, cyclic GMP–AMP synthase; CRAMP, cathelin‐related antimicrobial peptide (murine cathelicidin); FFAR2/3, free fatty acid receptors 2/3; FPR2, formyl peptide receptor 2; LL‐37, human cathelicidin antimicrobial peptide; STING, stimulator of interferon genes; Th17, T helper 17
